D-arginine and D-ornithine metabolism in Clostridium acetobutylicum ATCC 824
Subsystem of OptFlux repository model iCAC490, a genome-scale metabolic model of Clostridium acetobutylicum ATCC 824. It holds 2 reactions and 1 gene.

- L-Ornithine + 2-Oxo acid ⇌ Amino acid + 5-Amino-2-oxopentanoic acid|5-Amino-2-oxopentanoic acid|5-Amino-2-oxopentanoate|2-Oxo-5-amino-pentanoate|2-Oxo-5-aminopentanoate|alpha-Keto-delta-aminopentanoate|2-Oxo-5-aminovalerate in the cytoplasm. D-Ornithine:2-oxoglutarate aminotransferase (EC 2.6.1.21), encoded by CAC0792.
- L-Arginine + 2-Oxo acid ⇌ Amino acid + 5-Guanidino-2-oxopentanoate|5-Guanidino-2-oxopentanoate|5-Guanidino-2-oxo-pentanoate|2-Oxo-5-guanidinopentanoate|2-Oxo-5-guanidino-pentanoate|2-Oxoarginine in the cytoplasm. D-Arginine:2-oxoglutarate aminotransferase (EC 2.6.1.21), encoded by CAC0792.